1,2-diacyl-sn-glycerol

SwissLipids class SLM:000000262.
Abbreviation: 1,2-sn-DAG | DAG | DG
Synonyms: Diacylglycerol
Parent class: 1,2-diacylglycerol
Formula: C5H6O5R2
SMILES: OC[C@@H](COC([*])=O)OC([*])=O
ChEBI: CHEBI:17815
Subclasses: 1-(9Z-octadecenoyl)-2-acyl-sn-3-glycerol
Lipid structures in the class: 2606
PMIDs: 10336610, 10685032, 10888667, 10931938, 11022048, 12181444, 14685263, 14976195, 15140260, 15509571, 15702972, 15790568, 15817490, 15899900, 15939762, 16000311, 1644792, 16467296, 16689792, 17158099, 17449912, 17971454, 17982138, 18037386, 18184806, 18361507, 18434318, 1847919, 19454763, 19506037, 20736081, 20798281, 21187285, 22322963, 23000145, 7531435, 7890667, 8395015, 8407970, 8454637, 8550586, 8567632, 8663293, 8757862, 9099673, 9132017, 9188725, 9368028, 9603941, 9915823

1,2-diacyl-sn-glycero-3-phosphate + H2O => phosphate + 1,2-diacyl-sn-glycerol (RHEA:27430), catalysed by YM8520.14C (Saccharomyces cerevisiae S288c), DPP1 (Saccharomyces cerevisiae S288c), LPP1 (Saccharomyces cerevisiae S288c), Lpin1 (Mus musculus), Lpin2 (Mus musculus), Lpin3 (Mus musculus), Ppap2a (Rattus norvegicus)
1-acyl-sn-glycerol + 1,2-diacyl-sn-glycero-3-phosphocholine => 1-acyl-sn-glycero-3-phosphocholine + 1,2-diacyl-sn-glycerol (RHEA:32860), catalysed by LRO1 (Saccharomyces cerevisiae S288c)
1,2-diacyl-sn-glycerol + CDP-N-methylethanolamine => CMP(2-) + 1,2-diacyl-sn-glycero-3-phospho-N-methylethanolamine + H+ (RHEA:33772), catalysed by EPT1 (Saccharomyces cerevisiae S288c)
1,2-diacyl-sn-glycerol + CDP-N,N-dimethylethanolamine => CMP(2-) + H+ + 1,2-diacyl-sn-glycero-3-phospho-N,N-dimethylethanolamine (RHEA:33776), catalysed by EPT1 (Saccharomyces cerevisiae S288c), CPT1 (Saccharomyces cerevisiae S288c)
H2O + 1,2-diacyl-sn-glycero-3-phospho-(1'-sn-glycerol) => H+ + 1,2-diacyl-sn-glycerol + sn-glycerol 3-phosphate (RHEA:32928), catalysed by PGC1 (Saccharomyces cerevisiae S288c)
1,2-diacyl-sn-glycero-3-phosphocholine + Ceramide (iso-d17:1(4E)) => 1,2-diacyl-sn-glycerol + Sphingomyelin (iso-d17:1(4E)) (RHEA:34608), catalysed by sms-2 (Caenorhabditis elegans), sms-1 (Caenorhabditis elegans)
H2O + 1,2-diacyl-sn-glycero-3-phospho-1D-myo-inositol-4,5-bisphosphate => 1D-myo-inositol 1,4,5-trisphosphate + 1,2-diacyl-sn-glycerol + H+ (RHEA:33180), catalysed by PLC1 (Saccharomyces cerevisiae S288c), PLCG2 (Homo sapiens), PLCB1 (Homo sapiens), PLCE1 (Homo sapiens), PLCH1 (Homo sapiens), Plch2 (Mus musculus), Plcb3 (Rattus norvegicus), Plcb1 (Rattus norvegicus), PLCB2 (Homo sapiens), Plcg1 (Rattus norvegicus), PLCD1 (Homo sapiens), Plcd1 (Rattus norvegicus), PLCD3 (Homo sapiens), Plcd3 (Mus musculus), Plcd4 (Rattus norvegicus), Plcz1 (Mus musculus), PLCH2 (Homo sapiens), PLCB3 (Homo sapiens), PLCD4 (Homo sapiens)
Ceramide (d18:1(4E)) + 1,2-diacyl-sn-glycero-3-phosphocholine => 1,2-diacyl-sn-glycerol + Sphingomyelin (d18:1(4E)) (RHEA:18766), catalysed by SGMS1 (Homo sapiens), SGMS2 (Homo sapiens)
1,2-diacyl-sn-glycero-3-phosphocholine + N-(hexadecanoyl)-4-hydroxysphinganine => N-(hexadecanoyl)-4-hydroxysphinganine-1-phosphocholine + 1,2-diacyl-sn-glycerol (RHEA:42141), catalysed by SGMS1 (Homo sapiens), SGMS2 (Homo sapiens)
1,2-diacyl-sn-glycero-3-phosphocholine + N-(hexadecanoyl)-sphinganine => 1,2-diacyl-sn-glycerol + N-(hexadecanoyl)-sphinganine-1-phosphocholine (RHEA:41797), catalysed by SGMS1 (Homo sapiens), SGMS2 (Homo sapiens)
1,2-diacyl-sn-glycero-3-phosphoethanolamine + N-(hexadecanoyl)-sphinganine => 1,2-diacyl-sn-glycerol + N-hexadecanoyl-sphinganine-1-phosphoethanolamine (RHEA:42129), catalysed by SGMS2 (Homo sapiens), SAMD8 (Homo sapiens), SMSr (Drosophila melanogaster)
1,2-diacyl-sn-glycero-3-phosphoethanolamine + N-(hexadecanoyl)-4-hydroxysphinganine => 1,2-diacyl-sn-glycerol + N-hexadecanoyl-4-hydroxysphinganine-1-phosphoethanolamine (RHEA:42145), catalysed by SGMS2 (Homo sapiens), SAMD8 (Homo sapiens), SMSr (Drosophila melanogaster)
ATP + 1,2-diacyl-sn-glycerol => 1,2-diacyl-sn-glycero-3-phosphate + ADP + H+ (RHEA:10273), catalysed by AGK (Homo sapiens), dagK (Mycobacterium tuberculosis H37Rv)
1,2-diacyl-sn-glycero-3-phospho-1D-myo-inositol + H2O => H+ + 1,2-diacyl-sn-glycerol + D-myo-inositol 1-phosphate (RHEA:43485), catalysed by Plcb3 (Rattus norvegicus), Plcb1 (Rattus norvegicus), PLCB2 (Homo sapiens), PLCB4 (Bos taurus), Plcg1 (Rattus norvegicus), PLCD1 (Homo sapiens), PLCD4 (Homo sapiens)
H2O + 1,2-diacyl-sn-glycero-3-phosphocholine => choline phosphate + H+ + 1,2-diacyl-sn-glycerol (RHEA:10605), catalysed by plcA (Mycobacterium tuberculosis H37Rv), plcB (Mycobacterium tuberculosis H37Rv), plcC (Mycobacterium tuberculosis H37Rv), plcD (Mycobacterium tuberculosis H37Rv)
2 1,2-diacyl-3-beta-D-galactosyl-sn-glycerol => 1,2-diacyl-sn-glycerol + 1,2-diacyl-3-O-[beta-D-galactosyl-(1->6)-beta-D-galactosyl]-sn-glycerol (RHEA:15922), catalysed by SFR2 (Arabidopsis thaliana)
1 1,2-diacyl-sn-glycero-3-phospho-1D-myo-inositol + 1 Ceramide => 1 Ceramide phosphoinositols + 1 1,2-diacyl-sn-glycerol (RHEA:55589), catalysed by AUR1 (Saccharomyces cerevisiae S288c)
1 Ceramide phosphomannosylinositols + 1 1,2-diacyl-sn-glycero-3-phospho-1D-myo-inositol => 1 Ceramide inositol phosphomannosylinositols + 1 1,2-diacyl-sn-glycerol (RHEA:55605), catalysed by IPT1 (Saccharomyces cerevisiae S288c)
1 1,2-diacyl-sn-glycero-3-phospho-1D-myo-inositol + 1 a mannosylinositol-1-phospho-N-(2-hydroxyacyl)-4R-hydroxysphingoid base => 1 1,2-diacyl-sn-glycerol + 1 an inositol phosphomannosylnositol-1-phospho-N-(2-hydroxyacyl)-4R-hydroxysphingoid base (RHEA:55609), catalysed by IPT1 (Saccharomyces cerevisiae S288c)
Proteins acting on it or on its members in Saccharomyces cerevisiae (strain ATCC 204508 / S288c) (Baker's yeast): PAH1 (Phosphatidic acid phosphohydrolase 1), DPP1 (Diacylglycerol pyrophosphate phosphatase 1), LPP1 (Lipid phosphate phosphatase 1), LRO1 (Phospholipid:diacylglycerol acyltransferase), EPT1 (Choline/ethanolaminephosphotransferase 1), CPT1 (Cholinephosphotransferase 1), PGC1 (Phosphatidylglycerol phospholipase C), PLC1 (1-phosphatidylinositol 4,5-bisphosphate phosphodiesterase 1), AUR1 (Inositol phosphorylceramide synthase catalytic subunit AUR1), IPT1 (Inositolphosphotransferase 1)
Proteins acting on it or on its members in Caenorhabditis elegans: sms-2 (Phosphatidylcholine:ceramide cholinephosphotransferase 2), sms-1 (Phosphatidylcholine:ceramide cholinephosphotransferase 1)
Proteins acting on it or on its members in Homo sapiens (Human): SGMS1 (Phosphatidylcholine:ceramide cholinephosphotransferase 1), SGMS2 (Phosphatidylcholine:ceramide cholinephosphotransferase 2), AGK (Acylglycerol kinase, mitochondrial), PLCG2 (1-phosphatidylinositol 4,5-bisphosphate phosphodiesterase gamma-2), PLCB1 (1-phosphatidylinositol 4,5-bisphosphate phosphodiesterase beta-1), PLCE1 (1-phosphatidylinositol 4,5-bisphosphate phosphodiesterase epsilon-1), SAMD8 (Sphingomyelin synthase-related protein 1), PLCH1 (1-phosphatidylinositol 4,5-bisphosphate phosphodiesterase eta-1), PLCB2 (1-phosphatidylinositol 4,5-bisphosphate phosphodiesterase beta-2), PLCD1 (1-phosphatidylinositol 4,5-bisphosphate phosphodiesterase delta-1), PLCD3 (1-phosphatidylinositol 4,5-bisphosphate phosphodiesterase delta-3), PLCH2 (1-phosphatidylinositol 4,5-bisphosphate phosphodiesterase eta-2), PLCB3 (1-phosphatidylinositol 4,5-bisphosphate phosphodiesterase beta-3), PLCD4 (1-phosphatidylinositol 4,5-bisphosphate phosphodiesterase delta-4)
Proteins acting on it or on its members in Mus musculus (Mouse): Lpin1 (Phosphatidate phosphatase LPIN1), Lpin2 (Phosphatidate phosphatase LPIN2), Lpin3 (Phosphatidate phosphatase LPIN3), Plch2 (1-phosphatidylinositol 4,5-bisphosphate phosphodiesterase eta-2), Plcd3 (1-phosphatidylinositol 4,5-bisphosphate phosphodiesterase delta-3), Plcz1 (1-phosphatidylinositol 4,5-bisphosphate phosphodiesterase zeta-1)
Proteins acting on it or on its members in Rattus norvegicus (Rat): Plpp1 (Phospholipid phosphatase 1), Plcb3 (1-phosphatidylinositol 4,5-bisphosphate phosphodiesterase beta-3), Plcb1 (1-phosphatidylinositol 4,5-bisphosphate phosphodiesterase beta-1), Plcg1 (1-phosphatidylinositol 4,5-bisphosphate phosphodiesterase gamma-1), Plcd1 (1-phosphatidylinositol 4,5-bisphosphate phosphodiesterase delta-1), Plcd4 (1-phosphatidylinositol 4,5-bisphosphate phosphodiesterase delta-4)
Proteins acting on it or on its members in Bos taurus (Bovine): PLCB4 (1-phosphatidylinositol 4,5-bisphosphate phosphodiesterase beta-4)
Proteins acting on it or on its members in Drosophila melanogaster (Fruit fly): SMSr (Ceramide phosphoethanolamine synthase)
Proteins acting on it or on its members in Mycobacterium tuberculosis (strain ATCC 25618 / H37Rv): dagK (Diacylglycerol kinase), plcA (Phospholipase C A), plcB (Phospholipase C B), plcC (Phospholipase C C), plcD (Phospholipase C D)
Proteins acting on it or on its members in Arabidopsis thaliana (Mouse-ear cress): SFR2 (Galactolipid galactosyltransferase SFR2, chloroplastic)